Reaction: hexadecanoate + sn-glycerol 3-phosphate = 2-hexadecanoyl-sn-glycerol 3-phosphate + H2O
Not balanced or not checked.
Compounds:
- hexadecanoate (MNXM108; chebi:7896), C16H31O2, charge -1, SMILES CCCCCCCCCCCCCCCC(=O)[O-]
- sn-glycerol 3-phosphate (MNXM66; chebi:57597), C3H7O6P, charge -2, SMILES O=P([O-])([O-])OC[C@H](O)CO
- 2-hexadecanoyl-sn-glycerol 3-phosphate (MNXM1370218; seedM:cpd15355)
- H2O (WATER; mnx:WATER), H2O, charge 0, SMILES [H]O[H]

The same reaction in each source database:
- ModelSEED: H2O + 2-hexadecanoyl-sn-glycerol 3-phosphate = 2 H+ + Glycerol-3-phosphate + Palmitate

Names: Lysophospholipase L2 (2-acylglycerophosphotidate, n-C16:0); LPLIPAL2A160; lysophospholipase
EC numbers: 3.1.1.5 (lysophospholipase)
Source identifiers: ModelSEED rxn08820
MetaNetX MNXR195491
